MNXR201698: reaction in the MetaNetX namespace

Reaction: estrone 3-sulfate (MNXM727399) [side 1] + L-glutamate (MNXM741173) [side 2] = estrone 3-sulfate (MNXM727399) [side 2] + L-glutamate (MNXM741173) [side 1]
Mass and charge balanced. Transport between compartments.

The same reaction in each source database:
- Rhea 72239: estrone 3-sulfate(out) + L-glutamate(in) = estrone 3-sulfate(in) + L-glutamate(out)
